microRNA: mmu-miR-1903
Species: Mus musculus
Database: miRTarBase
Content: experimentally tested microRNA to target interactions; genes are those of the organism named

Weak evidence from HITS-CLIP, PMID 21258322 (20):
Dcc, Pbx2, Rs1, Metap2, Sec14l3, Serpinb1c, Vash1, A830018L16Rik, Synj2bp, Rab3c, Gpnmb, Tango6, Slc22a12, Cplx2, Sh2d4a, Gpr146, Tnfsf15, Nhlh2, Ptpro, Pigr

Weak evidence from HITS-CLIP, PMID 23142080 (7):
- Tmprss11e (transmembrane protease, serine 11e)
- Dgkg (diacylglycerol kinase, gamma)
- Agl (amylo-1,6-glucosidase, 4-alpha-glucanotransferase)
- Unc5d (unc-5 netrin receptor D)
- Prlr (prolactin receptor)
- Nbl1 (NBL1, DAN family BMP antagonist)
- Iigp1 (interferon inducible GTPase 1)

Weak evidence from HITS-CLIP, PMID 23597149 (8):
Slc7a13, Rgs17, Gcm1, Trabd2b, Ntm, Nab1, Btbd9, Emp2

Weak evidence from HITS-CLIP, PMID 25083871 (7):
- Baz1b (bromodomain adjacent to zinc finger domain, 1B)
- Dusp26 (dual specificity phosphatase 26)
- Htr3b (5-hydroxytryptamine (serotonin) receptor 3B)
- Lpin1 (lipin 1)
- Steap4 (STEAP family member 4)
- Ttll7 (tubulin tyrosine ligase-like family, member 7)
- Zfp300 (zinc finger protein 300)
